Fatty acid biosynthesis in Neisseria gonorrhoeae (strain ATCC 700825 / FA 1090)

Class: Lipid metabolism

Member: Acyl carrier protein, gene acpP (NGO_1762), UniProt Q5F604
  Location: Cytoplasm
  Function: Carrier of the growing fatty acid chain in fatty acid biosynthesis.
  Evidence for the pathway: by sequence model
Member: Beta-ketoacyl-[acyl-carrier-protein] synthase III, gene fabH (NGO_2168), UniProt Q5F4X5, EC 2.3.1.180
  malonyl-[ACP] + acetyl-CoA + H(+) = 3-oxobutanoyl-[ACP] + CO2 + CoA [RHEA:12080]
  Location: Cytoplasm
  Evidence for the pathway: by sequence model
